# Pdcl (phosducin like)

Organism: Rattus norvegicus
Source: PhosphoSitePlus regulatory sites

Modified sites with a known effect (3):
- S18 phosphorylation: EKLQYYYsTSEDEDS | function: activity, inhibited | PMID 12466282
- T19 phosphorylation: KLQYYYStSEDEDSD | function: activity, inhibited | PMID 12466282
- S20 phosphorylation: LQYYYSTsEDEDSDH | function: activity, inhibited | PMID 12466282

Protein type: G protein regulator, misc.
UniProt: Q63737
